Automatic matches of the figure's words to Homo sapiens gene names (unchecked): AZIN2, PDP1

Caption: Pathways investigated in this study. (I) Vitamin E biosynthesis pathway. (II) Folate biosynthesis pathway. (III) Vitamin C biosynthesis pathway. (IV) Ascorbic acid-Glutathione-Tocopherol cycle. Letters indicates the catalyzing enzymes in the individual reactions and red letters refers to those enzymes studied in this paper: A, tyrosine aminotransferase; B, HPPD, 4-hydoxyphenyl-pruvate dioxygenase; C, DXPR, 1-deoxy-D-xylulose-5-phosphate reductase; D, HGGT, homogentisate geranylgeranyl transferase; E, I, MPBQ-MT, 2-methyl-6-phytyl-1,4-benzoquinol methyltransferase; F, TC, tocopherol/tocotrienol cyclase; G, TMT, tocopherol/tocotrienol methyltransferase; H, HPT, homogentisic acid phytyltransferase; J, GLDH, L-galactono-1,4-lactone dehydrogenase; K, APX, ascorbate peroxidase; L, MDHAR, monodehydroascorbate reductase; M, DHAR, dehydroascorbate reductase; N, GR, glutathione reductase; O, GTPCH, GTP cyclohydrolase; P, DHN aldolase; Q, HPPK, 6-hydroxymethyldihydropterin pyrophosphokinase; R, DHPS, dihydropteroate synthase; S, DHFS, dihydrofolate synthase; T, DHFR, dihydrofolate reductase; U, FPGS, folylpolyglutamate synthase; V, ADCS, aminodeoxychorismate synthase; W, aminodeoxychorismate lyase; X, GMP, GDP-mannose pyrophosphorylase; Y, GME, GDP-mannose-3,5-epimerase; Z, VTC2, GDP-L-galactose phosphorylase. Abbreviations: HPP, 4-hydoxyphenyl-pyruvate; HGA, homogentisic acid; GGDP, geranylgeranyl diphosphate; DDXP, 1-deoxy-D-xylulose-5-p; GGMB, 6-geranylgeranyl-2-methylbenzene-1,4-diol; GGDMB, geranylgeranyl-2,3-dimethylbenzene-1,4-diol; PDP, phytyldiphosphate; MPQ, 1-methyl-6-phytyl-1,4-benzoquinol; DMPQ, 2,3-dimenthyl-5-phytyl-1,4-benzoquinol; MDHA, monodehydroascorbate; DHA, dehydroascorbate; GSH, glutathione; GSSG, oxidized glutathione; NADP, nicotinamide adenine dinucleotide phosphate; NADPH, nicotinamide adenine dinucleotide phosphate; GTP, guanosine triphosphate; DHN-P, dihydroneopterin phosphate; DHN, dihydroneopterin; HMDHP, 6-hydroxymethyldihydropterin; HMDHP-P2, 6-hydroxymethyldihydropterin diphosphate; DHP, dihydropteroate; DHF, dihydrofolate; THF, tetrahydrofolate; ADC, aminodeoxychorismate; pABA, p-aminobenzoate.
Paper: The manipulation of gene expression and the biosynthesis of Vitamin C, E and folate in light-and dark-germination of sweet corn seeds. Fengyuan Liu, et al. Sci Rep. 2017;7:7484. PMC5548755, F1
Pathway figure: Pathways investigated in this study
